A human gene variant entry

Variations
- mutations; OmimVar: 604720

Networks
- TGFB signaling (nt06507)

Diseases
- Hemochromatosis (H00211)

This variant is TFR2 mutation.
KEGG variant 7036v1, Homo sapiens
Type: Loss of function
Gene: TFR2  transferrin receptor protein 2 isoform 1

References
- Pantopoulos K. Inherited Disorders of Iron Overload. Front Nutr 5:103 (2018) doi:10.3389/fnut.2018.00103
